Regulator: SNCAIP
Type: protein
Organism: Homo sapiens
Identifier: Q9Y6H5
Protein name: Synphilin-1

Targets:
- SNCAIP up-regulates Lewy_body_formation (phenotype) (indirect). PMID 19224863
- SNCAIP up-regulates the activity of SNCA by binding. PMID 19224863